An enzyme

## Reaction
- S-adenosyl-L-methionine + cytosine1962 in 23S rRNA = S-adenosyl-L-homocysteine + 5-methylcytosine1962 in 23S rRNA

## Substrates
- S-adenosyl-L-methionine; cytosine1962 in 23S rRNA

## Products
- S-adenosyl-L-homocysteine; 5-methylcytosine1962 in 23S rRNA

The enzyme described above: 23S rRNA (cytosine1962-C5)-methyltransferase
EC 2.1.1.191
Class: Transferases > Transferring one-carbon groups > Methyltransferases
Systematic name: S-adenosyl-L-methionine:23S rRNA (cytosine1962-C5)-methyltransferase
Also called: RlmI; rRNA large subunit methyltransferase I; YccW

## Comment
- The enzyme specifically methylates cytosine1962 at C5 in 23S rRNA.

## Orthologs
- 23S rRNA (cytosine1962-C5)-methyltransferase (rlmI, K06969): E. coli rlmI

## History
- EC 2.1.1.191 created 2010

## References
- Purta E et al. YccW is the m5C methyltransferase specific for 23S rRNA nucleotide 1962. J Mol Biol 383:641-51 (2008) PMID:18786544
- Sunita S et al. Crystal structure of the Escherichia coli 23S rRNA:m5C methyltransferase RlmI (YccW) reveals evolutionary links between RNA modification enzymes. J Mol Biol 383:652-66 (2008) PMID:18789337
